MNXR163551: oleuropein 2-beta-D-glucohydrolase

Reaction: 3,4-DHPEA-EA (MNXM117216) + D-glucose (MNXM1364061) = oleuropein (MNXM726518) + H2O (WATER)
Mass and charge balanced.
Compounds:
- 3,4-DHPEA-EA (MNXM117216; chebi:89421), C19H22O8, charge 0, SMILES C/C=C1\[C@H](O)OC=C(C(=O)OC)[C@H]1CC(=O)OCCC1=CC=C(O)C(O)=C1
- D-glucose (MNXM1364061; chebi:4167), C6H12O6, charge 0, SMILES OC[C@H]1OC(O)[C@H](O)[C@@H](O)[C@@H]1O
- oleuropein (MNXM726518; chebi:7747), C25H32O13, charge 0, SMILES C/C=C1/[C@H](O[C@@H]2O[C@H](CO)[C@@H](O)[C@H](O)[C@H]2O)OC=C(C(=O)OC)[C@H]1CC(=O)OCCC1=CC(O)=C(O)C=C1
- H2O (WATER; mnx:WATER), H2O, charge 0, SMILES [H]O[H]
EC numbers: 3.2.1.206 (oleuropein beta-glucosidase)

The same reaction in each source database:
- KEGG R11942 (oleuropein 2-beta-D-glucohydrolase): Oleuropein + H2O <=> Oleuropein aglycone + D-Glucose
